Coniferyl acetate (cpd21458) in ModelSEED biochemistry

formula C12H14O4, charge 0, mass 222.0; SMILES COc1cc(/C=C/COC(C)=O)ccc1O; InChIKey XLZFUNZRKIQHOL-ONEGZZNKSA-N

Synonyms: (2E)-3-(4-hydroxy-3-methoxyphenyl)prop-2-en-1-yl acetate; (E)-coniferyl acetate; coniferyl-9-O-acetate

KEGG C20225; MetaCyc CPD-9875; ChEBI 47905

Formed in:
- Acetyl-CoA + Coniferol <=> CoA + Coniferyl acetate (rxn25470)
Consumed in:
- NADPH + Coniferyl acetate => NADP + Acetate + Isoeugenol (rxn16771, EC 1.1.1.319)
- NADPH + Coniferyl acetate => NADP + Acetate + Eugenol (rxn23260, EC 1.1.1.318)